Data on one enzyme class from the literature (BRENDA)
Reaction: efficient cleavage of Ala-Ala-Phe-/-7-amido-4-methylcoumarinamide. Dominant protease in Pyrococcus furiosus
Substrates and products in Pyrococcus furiosus: Ala-Ala-Phe-7-amido-4-methylcoumarin -> Ala-Ala-Phe + 7-amino-4-methylcoumarin [Halio 1996, Halio 1997]; Ala-Phe-Lys-7-amido-4-methylcoumarin -> Ala-Phe-Lys + 7-amino-4-methylcoumarin [Halio 1997]; Leu-Tyr-7-amido-4-methylcoumarin -> Leu-Tyr + 7-amino-4-methylcoumarin [Halio 1997]; azocasein + H2O -> ? [Hicks 2004]; Gelatin + H2O -> ? [Hicks 2004]; Suc-Ala-Ala-Phe-NHMec + H2O -> Suc-Ala-Ala-Phe + 7-amino-4-methylcoumarin (pH 7, NHMec = 7-amino-4-methylcoumaryl; product: NHMec = 7-amino-4-methylcoumaryl) [Hicks 2004]
Metals and ions in Pyrococcus furiosus: NaCl (100 mM, increases proteolytic activity by about 50%) [Halio 1997]
Activators (+) in Pyrococcus furiosus: N-lauryl sarcosine (0.01% v/v, increases proteolytic activity by about 50%) [Halio 1997]
Inhibitors (-) in Pyrococcus furiosus: DFP [Hicks 2004]; PMSF [Hicks 2004]
Localisation in Pyrococcus furiosus: intracellular [Halio 1997]
Subunits in Pyrococcus furiosus: x + 18800, homomultimer, SDS-PAGE [Halio 1996]; hexamer (6 * 18800, enzyme form PfpI-C1, SDS-PAGE) [Halio 1997]; trimer (3 * 18800, enzyme form PfpI-C2, SDS-PAGE) [Halio 1997]; hexamer (6 * 18800, gel filtration) [Hicks 2004]; trimer (3 * 18800, gel filtration) [Hicks 2004]
Molecular weight in Pyrococcus furiosus: 18800 Da (3 * 18800, enzyme form PfpI-C2, SDS-PAGE) [Halio 1997]; 18800 Da (6 * 18800, enzyme form PfpI-C1, SDS-PAGE) [Halio 1997]; 59000 Da (PfpI-C2, gel filtration) [Halio 1997]; 124000 Da (PfpI-C1, gel filtration) [Halio 1997]; 18800 Da (monomer, calculated from amino acid sequence) [Hicks 2004]; 59000 Da (trimer, gel filtration) [Hicks 2004]; 66000 Da (after heating at 95°C in 1% SDS for 24 h, SDS-PAGE) [Hicks 2004]; 86000 Da (SDS-PAGE, the protein is not fully denatured by SDS) [Hicks 2004]; 124000 Da (hexamer, gel filtration) [Hicks 2004]
pH optimum in Pyrococcus furiosus: 6.3 (enzyme form PfpI-C1, reaction with Ala-Ala-Phe-7-amido-4-methylcoumarinamide) [Halio 1997]
pH range in Pyrococcus furiosus: 5.2-8.5 (pH 5.2: about 60% of maximal activity, pH 8.5: about 50% of maximal activity, enzyme form PfpI-C1, reaction with Ala-Ala-Phe-7-amido-4-methylcoumarinamide) [Halio 1997]
Temperature optimum in Pyrococcus furiosus: 95 °C (reaction with Ala-Ala-Phe-7-amido-4-methylcoumarinamide, recombinant enzyme) [Halio 1996]; 84 °C (enzyme form PfpI-C1, reaction with Leu-Tyr-7-amido-4-methylcoumarinamide) [Halio 1997]; 86 °C (enzyme form PfpI-C1, reaction with Ala-Ala-Phe-7-amido-4-methylcoumarinamide) [Halio 1997]; 97 °C (enzyme form PfpI-C1, reaction with Ala-Phe-Lys-7-amido-4-methylcoumarinamide) [Halio 1997]; 86 °C [Hicks 2004]
Temperature range in Pyrococcus furiosus: 70-100 °C (70°C: about 70% of maximal activity, 100°C: about 75% of maximal activity, reaction with Ala-Ala-Phe-7-amido-4-methylcoumarinamide, recombinant enzyme) [Halio 1996]; 50-110 °C (50°C: about 55% of maximal activity, 110°C: about 45% of maximal activity, enzyme form PfpI-C1, reaction with Ala-Ala-Phe-7-amido-4-methylcoumarinamide) [Halio 1997]
pI in Pyrococcus furiosus: 6.1 (enzyme form PfpI-C1) [Halio 1997]; 3.7-3.9 (trimer, experimentally determined) [Hicks 2004]; 6.1 (18.8 kDa subunit, calculated from amino acid sequence) [Hicks 2004]; 6.1 (hexamer, experimentally determined) [Hicks 2004]
Thermal stability in Pyrococcus furiosus: 95 °C (in presence of 2% SDS and 80 nM dithiothreitol does not dissociate the protein, half-life: 19 min) [Halio 1996]; 90 °C (half life is 45 min, in presence of 0.5 M KHPO4 the half-life is extended to 80 min, activity with Ala-Ala-Phe-7-amido-4-methylcoumarinamide) [Halio 1997]; 95 °C (5 min, no inactivation) [Halio 1997]; 98 °C (half life is below 30 min, in presence of 0.8 M KHPO4 the half-life is extended to 110 min, activity with Ala-Ala-Phe-7-amido-4-methylcoumarinamide) [Halio 1997]; 98 °C (the enzyme has a 33 h half-life at 98°C after heating in 1% SDS) [Hicks 2004]
Organic solvents in Pyrococcus furiosus: 2-mercaptoethanol (the protease retains some proteolytic activity in the presence of 2-mercaptoethanol) [Hicks 2004]; dithiothreitol (the protease retains some proteolytic activity in the presence of dithiothreitol) [Hicks 2004]; SDS (the protease is resistant to SDS) [Hicks 2004]; urea (the protease is resistant to urea) [Hicks 2004]
Cloning in Pyrococcus furiosus: expression in Escherichia coli [Halio 1996, Hicks 2004]
Purification in Pyrococcus furiosus: purification of two enzyme forms: PfpI-C1 and PfpI-C2 [Halio 1997]

Enzyme: EC 3.4.22.B20: PfpI endopeptidase.
Class: Hydrolases > Acting on peptide bonds (peptidases) > Cysteine endopeptidases
Synonyms: C56.001, PfpI, PfpI endopeptidase, PfpI protease, Pyrococcus furiosus protease I
Protein in Pyrococcus furiosus: pfpI (Q51732) [Halio 1996, Halio 1997, Hicks 2004]
Names used in Pyrococcus furiosus: PfpI endopeptidase [Hicks 2004]; PfpI protease [Hicks 2004]; Pyrococcus furiosus protease I [Hicks 2004]

References:
[Halio 1996] Halio, S.B.; Blumentals, II; Short, S.A.; Merrill, B.M.; Kelly, R.M. Sequence, expression in Escherichia coli, and analysis of the gene encoding a novel intracellular protease (PfpI) from the hyperthermophilic archaeon Pyrococcus furiosus (1996), J. Bacteriol., 178, 2605-2612.
[Halio 1997] Halio, S.B.; Bauer, M.W.; Mukund, S.; Adams, M.W.W.; Kelly, R.M. Purification and characterization of two functional forms of intracellular protease PfpI from the hyperthermophilic archaeon Pyrococcus furiosus (1997), Appl. Environ. Microbiol., 63, 289-295.
[Hicks 2004] Hicks, P.M.; Chang, L.S.; Kelly, R.M. Pyrococcus furiosus protease I (2004), Handbook of Proteolytic Enzymes (Barrett, A. J. ; Rawlings, N. D. ; Woessner, eds. ), 2, 1393-1395.